Network-based stage-specific drug repurposing for Alzheimer’s disease
Network-based stage-specific drug repurposing for Alzheimer’s disease. Kyriaki Savva, et al. Comput Struct Biotechnol J. 2022;20:1427-1438. PMC8957022, F4

Pathway-pathway network. Using the drug targets of the candidate repurposed drugs we detected the pathways that these genes are associated with and created a pathway-pathway network. The 135 pathways that are targeted by our elite candidate repurposed drugs share 95 common pathways with the ones from DisGeNET, which give a total of 159. Common pathways are shown in square nodes, whereas unique to drug targets are shown in circles. Different colors show pathways targeted from candidate repurposed drugs from Braak stage I-II, III-IV and V-VI. Pink colored nodes show pathways targeted by drugs from stage I-II, light blue pathways targeted by drugs from stage III-IV and purple pathways targeted by drugs from stage V-VI. The size of nodes corresponds to the number of drugs targeting each pathway. The width of edges corresponds to the number of shared genes between pathways.

Candidate Mus musculus genes, from OCR of the figure and alias matching: am, Pd, Loca1
